Organism: Homo sapiens
Source: CollecTRI2
Regulator class: transcription cofactor
Content: signed links from curated resources and from text mining of abstracts (ExTRI2); counts in brackets are statements of an increase or a decrease

Activated targets (4):
- ABCA1 (ATP binding cassette subfamily A member 1): ExTRI2 (2 up, 0 down); PMID 30153049
- CDKN1A (cyclin dependent kinase inhibitor 1A): ExTRI2 (2 up, 0 down); PMID 11486030, 24449765
- CX3CL1 (C-X3-C motif chemokine ligand 1): ExTRI2; PMID 18218630
- MAPK8 (mitogen-activated protein kinase 8): ExTRI2 (2 up, 0 down); PMID 22424771, 11931768

Repressed targets (16):
- EGFR (epidermal growth factor receptor): ExTRI2 (0 up, 4 down); PMID 34609770
- NCOR2 (nuclear receptor corepressor 2): ExTRI2; PMID 21240272
- TFF1 (trefoil factor 1): ExTRI2; PMID 19858209
- HIF1A (hypoxia inducible factor 1 subunit alpha): ExTRI2; PMID 30208320
- ABCG1 (ATP binding cassette subfamily G member 1): ExTRI2; PMID 32798719, 19481530
- PGR (progesterone receptor): ExTRI2; PMID 19858209
- CCL2 (C-C motif chemokine ligand 2): ExTRI2 (0 up, 2 down); PMID 33503407, 23221346
- CCND1 (cyclin D1): ExTRI2; PMID 19858209
- PPARG (peroxisome proliferator activated receptor gamma): ExTRI2 (1 up, 1 down); PMID 25519902
- AKT1 (AKT serine/threonine kinase 1): ExTRI2; PMID 35941228, 28123943
- PPARA (peroxisome proliferator activated receptor alpha): ExTRI2; PMID 30975991
- BMP4 (bone morphogenetic protein 4): ExTRI2; PMID 32798719
- IL6 (interleukin 6): ExTRI2; PMID 23221346
- STAT6 (signal transducer and activator of transcription 6): ExTRI2; PMID 36610795
- NCOR1 (nuclear receptor corepressor 1): ExTRI2; PMID 21240272
- MYC (MYC proto-oncogene, bHLH transcription factor): ExTRI2; PMID 19858209

Targets with no sign in the literature, given a negative sign by the database's default rules (7):
- CYP7A1 (cytochrome P450 family 7 subfamily A member 1): ExTRI2; PMID 17895379
- CYP8B1 (cytochrome P450 family 8 subfamily B member 1): ExTRI2; PMID 17895379
- KLF1 (KLF transcription factor 1): ExTRI2; PMID 32384137
- LIPE (lipase E, hormone sensitive type): ExTRI2; PMID 24953653
- NEURL4 (neuralized E3 ubiquitin protein ligase 4): ExTRI2; PMID 9766588
- PNPLA2 (patatin like domain 2, triacylglycerol lipase): ExTRI2; PMID 24953653
- TP53 (tumor protein p53): ExTRI2; PMID 11486030

Regulator: GPS2 (G protein pathway suppressor 2)
